MNXR191797: trans-tetracos-2-enoyl-[acyl-carrier protein] reductase (NADPH, B-specific)

Reaction: NADH (MNXM10) + a trans-tetracos-2-enoyl-[acp] (MNXM13138) + H(+) (MNXM1) = Lignoceroyl-ACPs (MNXM12111) + NAD(+) (MNXM8)
Mass and charge balanced.
EC numbers: 2.3.1.-

The same reaction in each source database:
- ModelSEED rxn26674 (trans-tetracos-2-enoyl-[acyl-carrier protein] reductase (NADPH, B-specific); RXN1G-526.c; trans-tetracos-2-enoyl-[acyl-carrier protein] reductase): NADH + H+ + a trans-tetracos-2-enoyl-[acp] = NAD + Lignoceroyl-ACPs
